Proteasomal Pup-dependent pathway in Streptomyces coelicolor (strain ATCC BAA-471 / A3(2) / M145)

Class: Protein degradation

Member: Proteasome-associated ATPase, gene arc (SCO1648), UniProt Q9RJ58
  Function: ATPase which is responsible for recognizing, binding, unfolding and translocation of pupylated proteins into the bacterial 20S proteasome core particle. May be essential for opening the gate of the 20S proteasome via an interaction with its C-terminus, thereby allowing substrate entry and access to the site of proteolysis. Thus, the C-termini of the proteasomal ATPase may function like a 'key in a lock' to induce gate opening and therefore regulate proteolysis.
  Evidence for the pathway: by sequence model
Member: Pup--protein ligase, gene pafA (SCO1640), UniProt Q9RJ61, EC 6.3.1.19
  ATP + [prokaryotic ubiquitin-like protein]-L-glutamate + [protein]-L-lysine = ADP + phosphate + N(6)-([prokaryotic ubiquitin-like protein]-gamma-L-glutamyl)-[protein]-L-lysine.
  Evidence for the pathway: by sequence model
Member: Proteasome subunit alpha, gene prcA (SCO1643), UniProt Q7AKQ6
  Regulation: The formation of the proteasomal ATPase ARC-20S proteasome complex, likely via the docking of the C-termini of ARC into the intersubunit pockets in the alpha-rings, may trigger opening of the gate for substrate entry. Interconversion between the open-gate and close-gate conformations leads to a dynamic regulation of the 20S proteasome proteolysis activity (By similarity). Peptidolytic activity is completely inhibited by lactacystin, and to a lesser extent, by N-acetyl-Leu-Leu-norleucinal (Ac-LLnL) and benzoyloxycarbonyl-Leu-Leu-Leu-vinylsulfone (Z-LLL-VS) in vitro.
  Location: Cytoplasm
  Function: Component of the proteasome core, a large protease complex with broad specificity involved in protein degradation. The S.coelicolor proteasome is able to cleave oligopeptides after hydrophobic residues, but not after basic or acidic residues, thus displaying chymotrypsin-like activity but not trypsin-like activity.
  Evidence for the pathway: by sequence model
Member: Proteasome subunit beta, gene prcB (SCO1644), UniProt Q7AKQ5, EC 3.4.25.1
  Cleavage of peptide bonds with very broad specificity. PMID:9765579
  Regulation: The formation of the proteasomal ATPase ARC-20S proteasome complex, likely via the docking of the C-termini of ARC into the intersubunit pockets in the alpha-rings, may trigger opening of the gate for substrate entry. Interconversion between the open-gate and close-gate conformations leads to a dynamic regulation of the 20S proteasome proteolysis activity (By similarity). Peptidolytic activity is completely inhibited by lactacystin, and to a lesser extent, by N-acetyl-Leu-Leu-norleucinal (Ac-LLnL) and benzoyloxycarbonyl-Leu-Leu-Leu-vinylsulfone (Z-LLL-VS) in vitro.
  Location: Cytoplasm
  Function: Component of the proteasome core, a large protease complex with broad specificity involved in protein degradation. The S.coelicolor proteasome is able to cleave oligopeptides after hydrophobic residues, but not after basic or acidic residues, thus displaying chymotrypsin-like activity but not trypsin-like activity.
  Evidence for the pathway: by sequence model
Member: Prokaryotic ubiquitin-like protein Pup, gene pup (SCO1646), UniProt Q7AKQ4
  Function: Protein modifier that is covalently attached to lysine residues of substrate proteins, thereby targeting them for proteasomal degradation. The tagging system is termed pupylation.
  Evidence for the pathway: by sequence model
